Relations of Homo sapiens MEI4 in Comparative Toxicogenomics Database, through Pathway Commons

MEI4 is affected by aristolochic acid A [PMID 33212167].